An enzyme

Reaction
ATP + H2O + H+[side 1] = ADP + phosphate + H+[side 2]

Substrates
ATP; H2O; H+[side 1]

Products
ADP; phosphate; H+[side 2]

Pathways
Oxidative phosphorylation (map00190)
Metabolic pathways (map01100)

Name of this enzyme: P-type H+-exporting transporter
EC 7.1.2.1
Class: Translocases > Catalysing the translocation of protons > Linked to the hydrolysis of a nucleoside triphosphate
Systematic name: ATP phosphohydrolase (P-type, H+-exporting)
Also called: proton-translocating ATPase; yeast plasma membrane H+-ATPase; yeast plasma membrane ATPase; ATP phosphohydrolase (ambiguous); proton-exporting ATPase; proton transport ATPase; proton-translocating P-type ATPase; H+-transporting ATPase

Comment
A P-type ATPase that undergoes covalent phosphorylation during the transport cycle. This enzyme occurs in protozoa, fungi and plants, and generates an electrochemical potential gradient of protons across the plasma membrane.

Orthologs
H+-transporting ATPase (PMA1, PMA2, K01535): budding yeast PMA1, PMA2; Arabidopsis AHA10, HA9, HA6, HA1, HA5, HA8, HA4, HA7, AT4G11730, HA2, HA3, HA11

History
EC 7.1.2.1 created 1984 as EC 3.6.1.35, transferred 2000 to EC 3.6.3.6, transferred 2018 to EC 7.1.2.1

References
Goffeau A and Slayman CW. The proton-translocating ATPase of the fungal plasma membrane. Biochim Biophys Acta 639:197-223 (1981) PMID:6461354
Serrano R et al. Yeast plasma membrane ATPase is essential for growth and has homology with (Na+ + K+), K+- and Ca2+-ATPases. Nature 319:689-93 (1986) PMID:3005867
Serrano R and Portillo F. Catalytic and regulatory sites of yeast plasma membrane H(+)-ATPase studied by directed mutagenesis. Biochim Biophys Acta 1018:195-9 (1990) PMID:2144186
Perlin DS et al. H+/ATP stoichiometry of proton pumps from Neurospora crassa and Escherichia coli. Arch Biochem Biophys 248:53-61 (1986) PMID:2425739
